# ITGA6-ITGB1-CYR61 complex

Organism: Homo sapiens

## Subunits
Protein CYR61 (CYR61, UniProt O00622). Promotes cell proliferation, chemotaxis, angiogenesis and cell adhesion. Appears to play a role in wound healing by up-regulating, in skin fibroblasts, the expression of a number of genes involved in angiogenesis, inflammation and matrix remodeling including VEGA-A, VEGA-C, MMP1, MMP3, TIMP1, uPA, PAI-1 and integrins alpha-3 and alpha-5. CYR61-mediated gene regulation is dependent on heparin-binding. Down-regulates the expression of alpha-1 and alpha-2 subunits of collagen type-1. Promotes cell adhesion and adhesive signaling through integrin alpha-6/beta-1, cell migration through integrin alpha-v/beta-5 and cell proliferation through integrin alpha-v/beta-3.
Integrin alpha-6 (ITGA6, UniProt P23229). Integrin alpha-6/beta-1 is a receptor for laminin on platelets. Integrin alpha-6/beta-4 is a receptor for laminin in epithelial cells and it plays a critical structural role in the hemidesmosome.
Integrin beta-1 (ITGB1, UniProt P05556)